MNXR168937: sn-1 stearoyl-lipid 9-desaturase

Reaction: 2 oxidized [2Fe-2S]-[ferredoxin] + a 1-[(9Z)-octadecenoyl]-2-acyl-glycerolipid + 2 H2O = 2 reduced [2Fe-2S]-[ferredoxin] + a 1-octadecanoyl 2-acyl-glycerolipid + O2
Not balanced or not checked.
EC numbers: 1.14.19.28 (sn-1 stearoyl-lipid 9-desaturase)

The same reaction in each source database:
- Rhea 46772: a 1-octadecanoyl 2-acyl-glycerolipid + 2 reduced [2Fe-2S]-[ferredoxin] + O2 + 2 H(+) = a 1-[(9Z)-octadecenoyl]-2-acyl-glycerolipid + 2 oxidized [2Fe-2S]-[ferredoxin] + 2 H2O
